Reaction catalysed:
- O-phospho-L-homoserine + H2O = L-threonine + phosphate
Rhea reactions: O-phospho-L-homoserine + H2O = L-threonine + phosphate (RHEA:10840)
Cofactors recorded on its proteins: pyridoxal 5'-phosphate (29)
Pathways recorded on its proteins:
- Amino-acid biosynthesis; L-threonine biosynthesis; L-threonine from L-aspartate (29)

Swiss-Prot proteins (29 in 28 organisms):
- Arabidopsis thaliana (Mouse-ear cress): TS1 (Q9S7B5), TS2 (Q9SSP5)
- Bacillus sp. (strain ULM1): thrC (P09123)
- Bacillus subtilis (strain 168): thrC (P04990)
- Buchnera aphidicola subsp. Acyrthosiphon pisum (strain APS) (Acyrthosiphon pisum symbiotic bacterium): thrC (P57289)
- Buchnera aphidicola subsp. Baizongia pistaciae (strain Bp): thrC (Q89AR5)
- Buchnera aphidicola subsp. Schizaphis graminum (strain Sg): thrC (Q8K9V1)
- Corynebacterium glutamicum (strain ATCC 13032 / DSM 20300 / JCM 1318 / BCRC 11384 / CCUG 27702 / LMG 3730 / NBRC 12168 / NCIMB 10025 / NRRL B-2784 / 534): thrC (P23669)
- Cryptococcus neoformans (strain H99 / ATCC 208821 / CBS 10515 / FGSC 9487) (Cryptococcus neoformans var. grubii serotype A): THR4 (J9VI85)
- Eremothecium gossypii (strain ATCC 10895 / CBS 109.51 / FGSC 9923 / NRRL Y-1056) (Yeast) (Ashbya gossypii): THR4 (Q00063)
- Escherichia coli (strain K12): thrC (P00934)
- Haemophilus influenzae (strain ATCC 51907 / DSM 11121 / KW20 / Rd): thrC (P44503)
- Halalkalibacterium halodurans (strain ATCC BAA-125 / DSM 18197 / FERM 7344 / JCM 9153 / C-125) (Bacillus halodurans): thrC (Q9K7E3)
- Helicobacter pylori (strain ATCC 700392 / 26695) (Campylobacter pylori): thrC (O24924)
- Helicobacter pylori (strain J99 / ATCC 700824) (Campylobacter pylori J99): thrC (Q9ZMX5)
- Methanocaldococcus jannaschii (strain ATCC 43067 / DSM 2661 / JAL-1 / JCM 10045 / NBRC 100440) (Methanococcus jannaschii): thrC (Q58860)
- Methanosarcina acetivorans (strain ATCC 35395 / DSM 2834 / JCM 12185 / C2A): thrC (Q8TQD4)
- Methylobacillus glycogenes: thrC (P37145)
- Mycobacterium bovis (strain ATCC BAA-935 / AF2122/97): thrC (P66903)
- Mycobacterium leprae (strain TN): thrC (P45837)
- Mycobacterium tuberculosis (strain ATCC 25618 / H37Rv): thrC (P9WG59)
- Mycobacterium tuberculosis (strain CDC 1551 / Oshkosh): thrC (P9WG58)
- Mycolicibacterium smegmatis (strain ATCC 700084 / mc(2)155) (Mycobacterium smegmatis): thrC (A0R220)
- Pseudomonas aeruginosa (strain ATCC 15692 / DSM 22644 / CIP 104116 / JCM 14847 / LMG 12228 / 1C / PRS 101 / PAO1): thrC (P29363)
- Saccharomyces cerevisiae (strain ATCC 204508 / S288c) (Baker's yeast): THR4 (P16120)
- Schizosaccharomyces pombe (strain 972 / ATCC 24843) (Fission yeast): thrc (Q42598)
- Serratia marcescens: thrC (P27735)
- Solanum tuberosum (Potato): Q9MT28
- Synechocystis sp. (strain ATCC 27184 / PCC 6803 / Kazusa): thrC (P74193)

This is EC 4.2.3.1, threonine synthase.
Class: Lyases (EC 4.-.-.-) > Carbon-oxygen lyases (EC 4.2.-.-) > Acting on phosphates (EC 4.2.3.-)
Comments:
- Formerly EC 4.2.99.2.
